Enzyme: PR:O14757
Species: Homo sapiens
Database: iPTMnet

Substrates (phosphorylation sites) (3):
- AURKB (aurora kinase B): S331 (PRO); PMID 17276342, 22024163, 23321637
- BLM (BLM RecQ like helicase): S646 (PRO); PMID 20719863
- BRCA2 (BRCA2 DNA repair associated): T3387 (PRO); PMID 18317453, 24627786
